# multidrug resistance protein EbrB
KEGG ortholog K11815
Symbol: ebrB

## Genes in model organisms
- Bacillus subtilis subsp. subtilis 168: ebrB
